Acox1 (MGI:MGI:1330812)
Organism: Mus musculus
Type: Gene Ontology causal activity model

Annotated activities:
- Acox1 has PDZ domain binding [sequence orthology: PMID 23209302]
- Acox1 has acyl-CoA oxidase activity [author statement supported by traceable reference: PMID 8798738]
- Acox1 acts causally upstream of or within fatty acid beta-oxidation [author statement supported by traceable reference: PMID 8798738]
- Acox1 acts causally upstream of or within spermatogenesis [mutant phenotype: PMID 8798738]
Other statements:
- Acox1 (located in cytoplasm) [direct assay: PMID 11156684]
- Acox1 (located in mitochondrion (part of brain)) [high throughput direct assay: PMID 14651853]
- Acox1 (located in mitochondrion (part of heart)) [high throughput direct assay: PMID 14651853]
- Acox1 (located in mitochondrion (part of liver)) [high throughput direct assay: PMID 14651853]
- Acox1 (located in mitochondrion (part of metanephros)) [high throughput direct assay: PMID 14651853]
- Acox1 (located in peroxisomal membrane) [direct assay: PMID 12915479]
- Acox1 (located in peroxisome) [author statement supported by traceable reference: PMID 8798738]